Candidate Homo sapiens genes, from OCR of the figure and alias matching: APC, GSK3B, CTNNB1, CCND1
Candidate Mus musculus genes, from OCR of the figure and alias matching: Apc, Gsk3b, Ps, Ctnnb1, Ccnd1

Caption: . DAX1 transcriptionally repressed the expression of GSK3β to allow β-catenin to escape degradation, which consequently elevated levels of downstream oncogenic genes in cervical cancer, resulting in the promotion of cell growth, tumorigenicity, and CSC characteristics
Paper: DAX1 promotes cervical cancer cell growth and tumorigenicity through activation of Wnt/β-catenin pathway via GSK3β. Xiao-Fang Liu, et al. Cell Death Dis. 2018 Mar;9(3):339. PMC5832878, F7
Pathway figure: DAX1 promotes cervical cancer cell growth and tumorigenicity through activation of Wnt/Beta-catenin pathway via GSK3B
